Pathway figure: Schematic models of the NRF2 signaling pathway and its regulatory mechanisms in human skeletal muscle
Paper: A Mango Leaf Extract (Zynamite®) Combined with Quercetin Has Exercise-Mimetic Properties in Human Skeletal Muscle. Miriam Martinez-Canton, et al. Nutrients. 2023 Jul;15(13). PMC10346248, F11
Possible Homo sapiens genes, matched automatically to the figure's text: CUL3, KEAP1, C6

Caption: Schematic models of the NRF2 signaling pathway and its regulatory mechanisms in human skeletal muscle. (A) Basal signaling after 48 h of Zynamite PX® supplementation. * p < 0.05 compared to the control group. (B) Signaling elicited by high-intensity exercise without supplementation. * p < 0.05 compared to T1. (C) Signaling elicited by high-intensity exercise after supplementation with Zynamite PX®. * p < 0.05 compared to T1. Stimulating effects are represented by thin blue connecting lines. Changes in cellular localizations are presented with black dashed lines. The thick arrows in darker blue color located close to the specific markers illustrate this study’s overall protein expression changes. Red crosses indicate suppression of the expected signaling response to high-intensity exercise following supplementation with Zynamite PX®. Activatory/inhibitory phosphorylations are depicted in green/red circles
